DTTP biosynthesis in Escherichia coli O1:K1 / APEC

Class: Pyrimidine metabolism

Member: Thymidylate synthase, gene thyA (Ecok1_27850), UniProt A1AF39, EC 2.1.1.45
  dUMP + (6R)-5,10-methylene-5,6,7,8-tetrahydrofolate = 7,8-dihydrofolate + dTMP [RHEA:12104]
  Location: Cytoplasm
  Evidence for the pathway: by sequence model
